Riboflavin Metabolism in Saccharomyces cerevisiae S288C
Subsystem of OptFlux repository model iTO977, a genome-scale metabolic model of Saccharomyces cerevisiae S288C. It holds 6 reactions and 5 genes.

1. acid phosphatase, extracellular (secreted)
   FMN_C17H21N4O9P => phosphate_H3O4P + riboflavin_C17H20N4O6  (extracellular)
   Genes: PHO5 [YBR093C]

2. FMN reductase
   FMN_C17H21N4O9P + NADP(+)_C21H28N7O17P3 => Reduced FMN_C17H23N4O9P + NADPH_C21H30N7O17P3  (cytoplasm)
   Genes: LOT6 [YLR011W]

3. FMN reductase
   NAD(+)_C21H27N7O14P2 + FMN_C17H21N4O9P => NADH_C21H29N7O14P2 + Reduced FMN_C17H23N4O9P  (cytoplasm)
   Genes: LOT6 [YLR011W]

4. 3,4-Dihydroxy-2-butanone-4-phosphate synthase
   D-ribulose 5-phosphate_C5H11O8P => formate_CH2O2 + 3,4-dihydroxy-2-butanone 4-phosphate_C4H9O6P  (cytoplasm)
   Genes: RIB3 [YDR487C]

5. riboflavin synthase
   3,4-dihydroxy-2-butanone 4-phosphate_C4H9O6P + 4-(1-D-Ribitylamino)-5-aminouracil_C9H16N4O6 => phosphate_H3O4P + 6,7-dimethyl-8-(1-D-ribityl)lumazine_C13H18N4O6  (cytoplasm)
   Genes: RIB4 [YOL143C]

6. 2,5-diamino-6-ribitylamino-4(3H)-pyrimidinone 5'-phosphate deaminase
   2,5-diamino-6-ribitylamino-4(3H)-pyrimidinone 5'-phosphate => 5-amino-6-(5'-phosphoribitylamino)uracil_C9H17N4O9P + NH3_H3N  (cytoplasm)
   Genes: RIB2 [YOL066C]

Genes: PHO5, LOT6, RIB4, RIB3, RIB2